Reaction: NADH (MNXM10) + H(+) (MNXM1) + O2 (MNXM735438) + toluene (MNXM889) = (1S,2R)-3-methylcyclohexa-3,5-diene-1,2-diol (MNXM1952) + NAD(+) (MNXM8)
Mass and charge balanced.

The same reaction in each source database:
- KEGG: Toluene + Oxygen + NADH + H+ <=> Toluene-cis-dihydrodiol + NAD+
- MetaCyc: toluene + dioxygen + NADH + H+ => (1S,2R)-3-methylcyclohexa-3,5-diene-1,2-diol + NAD+
- Rhea: toluene + NADH + O2 + H(+) = (1S,2R)-3-methylcyclohexa-3,5-diene-1,2-diol + NAD(+)
- ModelSEED: NADH + O2 + H+ + Toluol = NAD + Toluene-cis-dihydrodiol

Names: toluene,NADH:oxygen oxidoreductase (1,2-hydroxylating); R03559; toluene 2,3-dioxygenase; toluene dioxygenase
EC numbers: 1.14.12.11 (toluene dioxygenase)
Source identifiers: KEGG R03559, MetaCyc TOLUENE-DIOXYGENASE-RXN, Rhea 16737, ModelSEED rxn02539
MetaNetX MNXR108251
